FHIT-substrate complex as a signaling molecule
Replicative Stress and the FHIT Gene: Roles in Tumor Suppression, Genome Stability and Prevention of Carcinogenesis. Jenna R. Karras, et al. Cancers (Basel). 2014 Jun;6(2):1208-1219. PMC4074825, F3

FHIT-substrate complex as a signaling molecule. Intracellular Ap3A substrates may increase following external stimuli such as peroxide and UV light. The FHIT signaling pathway is activated when FHIT binds Ap3A substrate. Hydrolysis of Ap3A substrate into AMP and ADP, or Src phosphorylation of Tyrosine 114 and subsequent degradation may inactivate the signaling pathway.

Candidate Homo sapiens genes, from OCR of the figure and alias matching: EGF, SRC, FHIT
